Possible Homo sapiens genes, matched automatically to the figure's text: IDO1, IFNG, TDO2, TNF

Caption: Influence of exercise and inflammation on the kynurenine pathway. Thin colored arrows represent an acute effect and bold colored arrows represent a long-term effect. IDO: Indoleamine-2,3-Dioxygenase; IFN: interferon [IFN]-γ; IL6: interleukin 6; TDO: Tryptophan-2,3-Dioxygenase; TNFα: Tumor necrosis factor α; Tcytotox: cytotoxic T cells; Thelper: T helper cells; Treg: regulatory T-cells.
Paper: Do Acute Exercise-Induced Activations of the Kynurenine Pathway Induce Regulatory T-Cells on the Long-Term? – A Theoretical Frame Work Supported by Pilot Data. Christina Koliamitra, et al. J Sports Sci Med. 2019 Dec;18(4):669-673. PMC6873119, Figure 2
Pathway figure: Influence of exercise and inflammation on the kynurenine pathway
